Organism: Homo sapiens
Source: UniProt family, family

Members (4):
1. SALL1, SALL2, SALL3, SALL4

Category: Sal C2H2-type zinc-finger protein